Curated chemical-gene interactions, Comparative Toxicogenomics Database
Organism: Homo sapiens

The compound results in decreased expression of mRNA:
- CCNB1, CDC25C, CDK1 (PMID 22486746)

The compound results in decreased expression of protein:
- CCNB1, CDC25C, CDK1 (PMID 22486746)

The compound results in increased expression of mRNA:
- CDKN1A, PTGS2 (PMID 22486746)
- HMOX1 (PMID 33248029)

The compound results in increased activity of protein:
- CASP3 (PMID 33248029)
- GSTP1 (PMID 15557397)

The compound results in increased expression of protein:
- CDKN1A, PTGS2 (PMID 22486746)

Interactions in context:
- Ascorbic Acid inhibits the reaction [the compound results in increased activity of CASP3 protein] (PMID 33248029)
- Ascorbic Acid inhibits the reaction [the compound results in increased degradation of CAT mRNA] (PMID 33248029)
- the compound results in increased expression of and results in increased degradation of CAT mRNA (PMID 33248029)
- [Bisphenol A-Glycidyl Methacrylate co-treated with 4,4'-isopropylidenediphenol dimethacrylate co-treated with the compound] results in increased activity of ESR1 protein (PMID 11145352)
- the compound promotes the reaction [ESR1 protein binds to ESR1 protein] (PMID 37696476)
- GSTP1 gene polymorphism results in increased susceptibility to the compound (PMID 15557397)
- the compound binds to and results in decreased activity of GSTP1 protein (PMID 15557397)
- [4,4'-isopropylidenediphenol dimethacrylate co-treated with the compound co-treated with Bisphenol A-Glycidyl Methacrylate co-treated with Benzoyl Peroxide] results in increased expression of PTGS2 mRNA (PMID 15264312)
- [4,4'-isopropylidenediphenol dimethacrylate co-treated with the compound co-treated with Bisphenol A-Glycidyl Methacrylate co-treated with Benzoyl Peroxide] results in increased expression of PTGS2 protein (PMID 15264312)

Effects on cell and tissue processes:
- Ascorbic Acid inhibits the reaction [the compound results in increased cell death], in Odontoblasts, Cell Line (PMID 33248029)
- the compound results in increased cell death, in Odontoblasts, Cell Line (PMID 33248029)
- Ascorbic Acid inhibits the reaction [the compound results in decreased cellular metabolic process], in Odontoblasts, Cell Line (PMID 33248029)
- the compound results in decreased cellular metabolic process, in Odontoblasts, Cell Line (PMID 33248029)
- Ascorbic Acid inhibits the reaction [[the compound affects lipid catabolic process] which results in increased abundance of Malondialdehyde], in Odontoblasts, Cell Line (PMID 33248029)
- the compound affects lipid catabolic process, in Odontoblasts, Cell Line (PMID 33248029)
- [the compound affects lipid catabolic process] which results in increased abundance of Malondialdehyde, in Odontoblasts, Cell Line (PMID 33248029)
- Ascorbic Acid inhibits the reaction [the compound results in increased mitochondrial depolarization], in Odontoblasts, Cell Line, Mitochondria (PMID 33248029)
- the compound results in increased mitochondrial depolarization, in Odontoblasts, Cell Line, Mitochondria (PMID 33248029)
- the compound affects negative regulation of cell population proliferation, in Dental Pulp, Cells, Cultured (PMID 22486746)
- the compound affects positive regulation of apoptotic process, in Dental Pulp, Cells, Cultured (PMID 22486746)
- the compound affects positive regulation of necrotic cell death, in Dental Pulp, Cells, Cultured (PMID 22486746)
- the compound affects positive regulation of prostaglandin biosynthetic process, in Dental Pulp, Cells, Cultured (PMID 22486746)
- Ascorbic Acid inhibits the reaction [[the compound affects reactive oxygen species metabolic process] which results in increased abundance of Reactive Oxygen Species], in Odontoblasts, Cell Line, Intracellular Space (PMID 33248029)
- the compound affects reactive oxygen species metabolic process, in Odontoblasts, Cell Line, Intracellular Space (PMID 33248029)
- [the compound affects reactive oxygen species metabolic process] which results in increased abundance of Reactive Oxygen Species, in Odontoblasts, Cell Line, Intracellular Space (PMID 33248029)
- the compound affects regulation of cell cycle, in Dental Pulp, Cells, Cultured (PMID 22486746)
- the compound affects regulation of mitotic cell cycle, in Dental Pulp, Cells, Cultured (PMID 22486746)

Compound: triethylene glycol dimethacrylate (MeSH C020946)
